PPHLN1: innate immunity interactions
Curated in InnateDB. Organism: Homo sapiens.

- APP interacts with PPHLN1 (physical association). protein array, PMID 21832049
- BMI1 interacts with PPHLN1 (physical association). coimmunoprecipitation, epithelial cell, prostate gland, PMID 24457600; affinity chromatography technology, PMID 24457600
- PPHLN1 interacts with ATG5 (physical association). two hybrid, PMID 21575909
- ZNF597 interacts with PPHLN1 (physical association). anti tag coimmunoprecipitation, epithelial cell, embryonic kidney cell line, PMID 26186194